Organism: Homo sapiens
Source: DisGeNet, disease

Members (3):
- CYP2C9, NQO1, VKORC1

Category: WARFARIN SENSITIVITY (disorder)